Pathway: eIF5A hypusination
Organism: Caenorhabditis elegans

Class: Protein modification

Member: Deoxyhypusine synthase, gene dhps-1, UniProt Q9XXJ0, EC 2.5.1.46
  [eIF5A protein]-L-lysine + spermidine = [eIF5A protein]-deoxyhypusine + propane-1,3-diamine [RHEA:33299]
  Cofactors: NAD(+)
  Function: Catalyzes the NAD-dependent oxidative cleavage of spermidine and the subsequent transfer of the butylamine moiety of spermidine to the epsilon-amino group of a critical lysine residue of the eIF-5A precursor protein to form the intermediate deoxyhypusine residue. This is the first step of the post-translational modification of that lysine into an unusual amino acid residue named hypusine. Hypusination is unique to mature eIF-5A factor and is essential for its function.
  Evidence for the pathway: by similarity
Member: Deoxyhypusine hydroxylase, gene dohh-1, UniProt Q17949, EC 1.14.99.29
  [eIF5A protein]-deoxyhypusine + AH2 + O2 = [eIF5A protein]-hypusine + A + H2O [RHEA:14101]
  Cofactors: Fe(2+)
  Function: Catalyzes the hydroxylation of the N(6)-(4-aminobutyl)-L-lysine intermediate produced by deoxyhypusine synthase/DHPS on a critical lysine of the eukaryotic translation initiation factor 5A/eIF-5A. This is the second step of the post-translational modification of that lysine into an unusual amino acid residue named hypusine. Hypusination is unique to mature eIF-5A factor and is essential for its function.
  Evidence for the pathway: by similarity
